Relations of Homo sapiens arsenite(3-) in Comparative Toxicogenomics Database, through Pathway Commons

arsenite(3-) is produced from arsenic acid.
arsenite(3-) is used to produce dimethylarsinic acid; dimethylarsinous acid; methylarsonic acid.
arsenite(3-) reacts with methylarsonic acid; methylarsonous acid.